OptFlux repository model iTT548: Citric Acid Cycle
Organism: an organism that the file does not name
14 reactions and 13 genes.

1. isocitrate hydro-lyase (cis-aconitate-forming) (R021), EC 4.2.1.3
   Isocitrate <-> H2O + cis-Aconitate  (cytoplasm)
   Genes: TTC0374

2. citrate hydro-lyase (cis-aconitate-forming) (R020), EC 4.2.1.3
   Citrate <-> H2O + cis-Aconitate  (cytoplasm)
   Genes: TTC0374

3. Isocitrate:NADP+ oxidoreductase (R022), EC 1.1.1.42
   Isocitrate + Nicotinamide adenine dinucleotide phosphate (NADP) -> Hydron + Oxalosuccinate + Reduced nicotinamide adenine dinucleotide phosphate (NADPH)  (cytoplasm)
   Genes: TTC1172

4. oxalosuccinate carboxy-lyase (2-oxoglutarate-forming) (R023), EC 1.1.1.42
   Hydron + Oxalosuccinate -> CO2 + alpha-Ketoglutaric acid  (cytoplasm)
   Genes: TTC1172

5. 2-oxoglutarate:ferredoxin oxidoreductase (decarboxylating) (R024), EC 1.2.7.3
   Nicotinamide adenine dinucleotide (NAD) + Coenzyme A (CoA) + alpha-Ketoglutaric acid -> Nicotinamide adenine dinucleotide (NADH) + CO2 + Succinyl-CoA  (cytoplasm)
   Genes: TTC1591 and TTC1592

6. Succinate:CoA ligase (ADP-forming) (R025), EC 6.2.1.5
   Adenosine 5'-triphosphate (ATP) + Coenzyme A (CoA) + Succinate <-> Adenosine 5'-diphosphate (ADP) + Orthophosphate + Succinyl-CoA  (cytoplasm)
   Genes: TTC0169 and TTC0170

7. succinyl-CoA:acetoacetate CoA-transferase (R582), EC 2.8.3.5
   Succinyl-CoA + Acetoacetate <-> Succinate + Acetoacetyl-CoA  (cytoplasm)

8. Succinate:(acceptor) oxidoreductase (R026), EC 1.3.99.1
   Succinate + Flavin adenine dinucleotide (FAD) <-> Reduced Flavin adenine dinucleotide (FADH2) + Fumarate  (cytoplasm)
   Genes: TTC1089 and TTC1090 and TTC1091 and TTC1092

9. (S)-malate hydro-lyase (fumarate-forming) (R027), EC 4.2.1.2
   L-Malate <-> H2O + Fumarate  (cytoplasm)
   Genes: TTC0190

10. fumarate reductase (menaquinone) (R588), EC 1.3.5.4
   Fumarate + Menaquinol -> Succinate + Menaquinone  (cytoplasm)
   Genes: TTC1089

11. 2-oxoglutarate ferredoxin oxidoreductase subunit beta (R666), EC 1.2.7.3
   Coenzyme A (CoA) + alpha-Ketoglutaric acid + 2 Oxidized ferredoxin <-> CO2 + Succinyl-CoA + 2 Reduced ferredoxin  (cytoplasm)
   Genes: TTC1592

12. (S)-malate:NAD+ oxidoreductase (R028), EC 1.1.1.37
   Nicotinamide adenine dinucleotide (NAD) + L-Malate <-> Hydron + Nicotinamide adenine dinucleotide (NADH) + Oxaloacetate  (cytoplasm)
   Genes: TTC0168

13. acetyl-CoA:oxaloacetate C-acetyltransferase (thioester-hydrolysing) (R019), EC 2.3.3.1
   H2O + Oxaloacetate + Acetyl-CoA -> Hydron + Coenzyme A (CoA) + Citrate  (cytoplasm)
   Genes: TTC0978

14. malate dehydrogenase (quinone) (R559), EC 1.1.5.4
   L-Malate + Ubiquinone -> Oxaloacetate + Ubiquinol  (cytoplasm)